Enzyme: Deleted entry
EC 3.4.23.11
Class: Hydrolases > Acting on peptide bonds (peptidases) > Aspartic endopeptidases

Comment:
Deleted entry: thyroid aspartic proteinase

History:
EC 3.4.23.11 created 1978, modified 1981, deleted 1992
